Type: protein
Organism: Homo sapiens

Curated causal relations that act on it:
SAR1A (Small COPII coat GTPase SAR1A) up-regulates the quantity of [this protein] by binding; target in COPII vesicle.
  Evidence (PMID 30605680): Biogenesis of COPII vesicles is initiated by the activation of the small guanosine triphosphate (GTP)-binding protein secretion-associated Ras-related protein 1 (Sar1) at specialized subdomains of the ER, called ER exit sites (ERES) or transitional ER (tER). Membrane-bound Sar1 then recruits the inner COPII coat subcomplex, the Sec23/24 heterodimer.

Regulated entity: SEC24D
Identifier: O94855
Protein name: Protein transport protein Sec24D